Reaction: all-trans-retinol (MNXM1363773) + a fatty acid (MNXM739618) = an all-trans-retinyl ester (MNXM728433) + H2O (WATER)
Not balanced or not checked.
Compounds:
- all-trans-retinol (MNXM1363773; chebi:17336), C20H30O, charge 0, SMILES CC1=C(/C=C/C(C)=C/C=C/C(C)=C/CO)C(C)(C)CCC1
- a fatty acid (MNXM739618; metacycM:Fatty-Acids), CO2*, charge -1, SMILES [*]C(=O)[O-]
- an all-trans-retinyl ester (MNXM728433; chebi:63410), C21H29O2*, charge 0, SMILES [*]C(=O)OC/C=C(C)/C=C/C=C(C)/C=C/C1=C(C)CCCC1(C)C
- H2O (WATER; mnx:WATER), H2O, charge 0, SMILES [H]O[H]

The same reaction in each source database:
- MetaCyc: an all-trans-retinyl ester + H2O => all-trans-retinol + a fatty acid + H+
- MetaCyc: a dietary all-trans-retinyl ester + H2O => all-trans-retinol + a fatty acid + H+

Names: all-trans retinyl-ester hydrolase; carboxylesterase; triacylglycerol lipase
EC numbers: 3.1.1.1 (carboxylesterase); 3.1.1.3 (triacylglycerol lipase)
Source identifiers: MetaCyc RXN-12575, MetaCyc RXN-12579
MetaNetX MNXR117638
